UGGT1, UDP-glucose glycoprotein glucosyltransferase 1 (Homo sapiens)

Lipid-related gene in the LIPID MAPS Proteome Database (LMP005427). Gene ID 56886. UniProt Q9NYU2.

Synonyms: HUGT1; UGCGL1; UGT1
Map Location: 2q14.3
EC Number: 2.4.1.-
Summary: UDP-glucose:glycoprotein glucosyltransferase (UGT) is a soluble protein of the endoplasmic reticulum (ER) that selectively reglucosylates unfolded glycoproteins, thus providing quality control for protein transport out of the ER.[supplied by OMIM, Oct 2009]
Cofactor: Name=Ca(2+); Xref=ChEBI
Function: Recognizes glycoproteins with minor folding defects. Reglucosylates single N-glycans near the misfolded part of the protein, thus providing quality control for protein folding in the endoplasmic reticulum. Reglucosylated proteins are recognized by calreticulin for recycling to the endoplasmic reticulum and refolding or degradation.
Induction: By tunicamycin and A23187. Induced 3-4 fold 10 hours after treatment.
Pathway: Protein modification; protein glycosylation.
Similarity: Belongs to the glycosyltransferase 8 family.
Subcellular Location: Endoplasmic reticulum lumen {ECO
Subunit: Monomer as well as in a tight complex with SEP15 (By similarity). Interacts with METTL23. {ECO
Tissue Specificity: Higher levels in pancreas, skeletal muscle, kidney, and brain. Low levels in lung and heart.
KEGG pathways: Protein processing in endoplasmic reticulum
Reactome pathways: Calnexin/calreticulin cycle; ER Quality Control Compartment (ERQC)
GO function: UDP-glucose:glycoprotein glucosyltransferase activity (IDA); unfolded protein binding (IDA)
GO process: cellular protein metabolic process (TAS); 'de novo' posttranslational protein folding (TAS); post-translational protein modification (TAS); protein folding (TAS); protein N-linked glycosylation via asparagine (TAS)
GO component: endoplasmic reticulum (IDA); endoplasmic reticulum-Golgi intermediate compartment (ISS); endoplasmic reticulum lumen (TAS); extracellular vesicular exosome (IDA)
Domains: Nucleotide-diphospho-sugar transferases; UDP-glucose:Glycoprotein Glucosyltransferase